Caption: Proposed signalling pathway demonstrating the roles of l-glutamate and ATP in controlling contractions (sneezes). A mechanical or chemical stimulus activates sensory cilia, triggering the release of glutamate. Metabotropic glutamate receptors (mGluRs) on contractile cells lining the aquiferous canal system become activated and trigger the release of ATP (1). ATP increases intracellular calcium levels and nitric oxide to expand the excurrent canals. Ca2+ also aids in signal amplification and propagation by causing the release of more signalling molecules (e.g. ATP and glutamate) (2). ATP and glutamate may work in both a paracrine and autocrine manner. Eventually, this signal for excurrent canal expansion will weaken as ATP is removed from the extracellular space and the signal for constricting the excurrent canals will take over, allowing the contraction to come to an end
Paper: ATP and glutamate coordinate contractions in the freshwater sponge Ephydatia muelleri. Vanessa R. Ho, et al. J Exp Biol. 2025 Feb 1;228(3). PMC11883242, F5
Pathway figure: Proposed signalling pathway demonstrating the roles of l-glutamate and ATP in controlling contractions (sneezes)
